Schematic drawing of proposed underlying mechanisms of the bee venom (BV)-induced chemically relevant persistent nociception (CRPN) in the spinal cord dorsal horn
The nociceptive and anti-nociceptive effects of bee venom injection and therapy: A double-edged sword. Jun Chen, et al. Prog Neurobiol. ;92(2):151-183. PMC2946189, Fig. 4

A schematic drawing of proposed underlying mechanisms of the bee venom (BV)-induced chemically relevant persistent nociception (CRPN) in the spinal cord dorsal horn. The BV-induced thermally relevant secondary hyperalgesia (TRSH) and thermally relevant mirror-image hyperalgesia (TRMIH) are proposed to share the mechanisms similar to the CRPN. Shown is a synaptic structure between a pre-synaptic component (central terminal of primary afferents, left) and a post-synaptic component (membrane of a pain-signaling neuron, right). Astrocytes and microglia are not fully activated at this stage. At the synaptic cleft, in response to the coming of tonic firing action potentials, excitatory amino acids (EAAs, glutamate and aspartate, small colored clear vesicles) are selectively activating ionotropic glutamate receptors (NMDA and AMPA/KA) and metabotropic glutamate receptor group I (mGluR I), while substance P (large dense-cored vesicles) are activating neurokinin 1 (NK1) receptors. At this process, mGluR II and III are not activated. At pre-synaptic component, vanilloid receptor TRPV1, voltage-dependent calcium channel (VDCC), and NK1 are activated. ATP (green clear vesicles) released from glial cells or damaged cells due to cytotoxic effects are activating ATP P2X receptors. On the other hand, glycinergic and GABAergic modulations become weak due to lack of inhibitory amino acids. Intracellularly, extracellular signaling-regulated kinase (ERK) and p38 MAPK, protein kinases (PKA and PKC and PKG) are phosphorylated and recruited as enhancing modulators of membrane receptors and ion channels. Cyclooxygenases 1/2 (COX-1/2) are also recruited as enzymes catalyzing arachidonic acids to prostaglandins. The inset on the right top shows involvement of descending nociceptive facilitatory pathway from rostral medial medulla (RMM) in the development and maintenance of TRMIH due to the centrally sensitized state.

Possible Homo sapiens genes, matched automatically to the figure's text: GRM4, MAPK11, GRM3, GRM5, GRM2, GEM, GRM7, GRM1, SCN10A, MAPK14, MAPK13, MAPK12, MAPK1, MAPK3, B3GAT1, GRM6, GRM8, CDK7
